Causal activity model. Organism: Mus musculus.

1. activity of Abcc2 [mutant phenotype: PMID 24039982]
   is causally upstream of or within step 2 (mercury ion transport) [mutant phenotype: PMID 24039982]

2. mercury ion transport
   occurs in: proximal straight tubule [PMID 24039982]

3. activity of Abcc2 [mutant phenotype: PMID 24039982]
   is causally upstream of or within glutathione metabolic process [mutant phenotype: PMID 24039982]

4. activity of Abcc2 [mutant phenotype: PMID 24039982]
   is causally upstream of or within step 5 (glutathione metabolic process) [mutant phenotype: PMID 24039982]

5. glutathione metabolic process
   occurs in: renal tubule [PMID 24039982]
   part of: response to mercury ion [PMID 24039982]

6. activity of Abcc2 [mutant phenotype: PMID 24039982]
   is causally upstream of or within response to mercury ion [mutant phenotype: PMID 24039982]

7. activity of Abcc2 [mutant phenotype: PMID 24039982]
   is causally upstream of or within step 8 (gene expression) [mutant phenotype: PMID 24039982]

8. gene expression
   input: Gclc [PMID 24039982]

Gene products: Abcc2, Gclc

Model: Abcc2 mouse PMID:24039982